# DYRK3 (dual-specificity tyrosine phosphorylation regulated kinase 3)

Organism: Mus musculus
Source: Phospho.ELM

Substrates and sites (1):
- Dyrk3 (dual-specificity tyrosine phosphorylation regulated kinase 3): Y368 SCFEYQKLYTYIQSRFYRAPE; PMID 12356771
